Xenopus adhfe1.L
GO-CAM causal activity model. Organism: Xenopus laevis.
Gene products: XB-GENE-17334891

Activities:
1. alcohol dehydrogenase (NAD+) activity, enabled by XB-GENE-17334891 [PMID 28621427]

2. all-trans-retinol dehydrogenase (NAD+) activity, enabled by XB-GENE-17334891 [PMID 28621427]